A compound

## Properties
* Formula: C12H22O11
* Exact mass: 342.1162
* Mol weight: 342.30

## Classification
* Compounds with biological roles > Carbohydrates > Oligosaccharides > Disaccharides

Name of this compound: Turanose
KEGG compound C19636
Also called: 3-O-alpha-D-Glucopyranosyl-D-fructose; D-Turanose

## Cross-references
* CAS: 547-25-1
* PubChem: 124490288
* PDB-CCD: OTU[PDBj]
